Organism: Ruminiclostridium josui (Clostridium josui)

Sub-pathway: 5-aminolevulinate from L-glutamyl-tRNA(Glu)
Step 1 of 2: Probable multifunctional siroheme biosynthesis protein HemA, gene hemA, UniProt Q59292, EC 1.2.1.70, 1.3.1.76, 4.99.1.4
  (S)-4-amino-5-oxopentanoate + tRNA(Glu) + NADP(+) = L-glutamyl-tRNA(Glu) + NADPH + H(+) [RHEA:12344]
  precorrin-2 + NAD(+) = sirohydrochlorin + NADH + 2 H(+) [RHEA:15613]
  siroheme + 2 H(+) = sirohydrochlorin + Fe(2+) [RHEA:24360]
  Evidence for the pathway: by sequence model

Sub-pathway: coproporphyrinogen-III from 5-aminolevulinate
Step 1 of 4: Delta-aminolevulinic acid dehydratase, gene hemB, UniProt Q59295, EC 4.2.1.24
  2 5-aminolevulinate = porphobilinogen + 2 H2O + H(+) [RHEA:24064]
  Cofactors: Zn(2+)
  Function: Catalyzes an early step in the biosynthesis of tetrapyrroles. Binds two molecules of 5-aminolevulinate per subunit, each at a distinct site, and catalyzes their condensation to form porphobilinogen (By similarity).
Step 2 of 4: Porphobilinogen deaminase, gene hemC, UniProt Q59293, EC 2.5.1.61
  4 porphobilinogen + H2O = hydroxymethylbilane + 4 NH4(+) [RHEA:13185]
  Cofactors: dipyrromethane
  Function: Tetrapolymerization of the monopyrrole PBG into the hydroxymethylbilane pre-uroporphyrinogen in several discrete steps.

Pathway: protoporphyrin-IX biosynthesis (porphyrin-containing compound metabolism) in Ruminiclostridium josui (Clostridium josui).
